RHEA:71419: 3,3',5-triiodo-L-thyronine(out) + L-tyrosine(in) = 3,3',5-triiodo-L-thyronine(in) + L-tyrosine(out)

Participants:
- 3,3',5-triiodo-L-thyronine [3,3',5-triiodo-L-thyronine zwitterion] (outside): CHEBI:533015; formula C15H12I3NO4, charge 0; SMILES [NH3+][C@@H](Cc1cc(I)c(Oc2ccc(O)c(I)c2)c(I)c1)C(=O)[O-]
- L-tyrosine [L-tyrosine zwitterion] (inside): CHEBI:58315; formula C9H11NO3, charge 0; SMILES [NH3+][C@@H](Cc1ccc(O)cc1)C(=O)[O-]
- 3,3',5-triiodo-L-thyronine [3,3',5-triiodo-L-thyronine zwitterion] (inside): CHEBI:533015; formula C15H12I3NO4, charge 0; SMILES [NH3+][C@@H](Cc1cc(I)c(Oc2ccc(O)c(I)c2)c(I)c1)C(=O)[O-]
- L-tyrosine [L-tyrosine zwitterion] (outside): CHEBI:58315; formula C9H11NO3, charge 0; SMILES [NH3+][C@@H](Cc1ccc(O)cc1)C(=O)[O-]
Reaction SMILES (left to right): [NH3+][C@@H](CC1=CC(I)=C(OC2=CC(I)=C(O)C=C2)C(I)=C1)C(=O)[O-].[NH3+][C@@H](CC1=CC=C(O)C=C1)C(=O)[O-]>>[NH3+][C@@H](CC1=CC(I)=C(OC2=CC(I)=C(O)C=C2)C(I)=C1)C(=O)[O-].[NH3+][C@@H](CC1=CC=C(O)C=C1)C(=O)[O-]
Status: approved, transport across a membrane, chemically balanced.
Specific form of: an aromatic L-alpha-amino acid(in) + 3,3',5-triiodo-L-thyronine(out) = an aromatic L-alpha-amino acid(out) + 3,3',5-triiodo-L-thyronine(in) (RHEA:71423)

Literature: PMID:1731770
